Reaction: D-glucose + phosphoramidate + H(+) = alpha-D-glucose 1-phosphate + NH4(+)
Mass and charge balanced.
Compounds:
- D-glucose (MNXM1364061; chebi:4167), C6H12O6, charge 0, SMILES OC[C@H]1OC(O)[C@H](O)[C@@H](O)[C@@H]1O
- phosphoramidate (MNXM1851; chebi:29920), H2NO3P, charge -2, SMILES [H]N([H])P(=O)([O-])[O-]
- H(+) (MNXM1; mnx:PROTON), H, charge 1, SMILES [H+]
- alpha-D-glucose 1-phosphate (MNXM1364214; chebi:58601), C6H11O9P, charge -2, SMILES O=P([O-])([O-])O[C@H]1O[C@H](CO)[C@@H](O)[C@H](O)[C@H]1O
- NH4(+) (MNXM729302; chebi:28938), H4N, charge 1, SMILES [H][N+]([H])([H])[H]

The same reaction in each source database:
- KEGG: Phosphoramidate + D-Glucose <=> D-Glucose 1-phosphate + Ammonia
- ModelSEED: D-Glucose + H+ + Phosphoramidate = NH3 + Glucose-1-phosphate

Names: phosphoramidate:hexose 1-phosphotransferase; R08514; phosphoramidate--hexose phosphotransferase
EC numbers: 2.7.1.62 (phosphoramidate--hexose phosphotransferase)
Source identifiers: KEGG R08514, ModelSEED rxn12157
MetaNetX MNXR112057
